rpl38 (ZFIN:ZDB-GENE-030131-8752)
Organism: Danio rerio
Type: Gene Ontology causal activity model

Annotated activities:
- rpl38 acts causally upstream of or within chordate embryonic development [mutant phenotype: PMID 17183665]